Curated chemical-gene interactions, Comparative Toxicogenomics Database
Organism: Bos taurus

The compound results in increased phosphorylation of protein:
- MAPK1, MAPK3 (PMID 16611395)

Interactions in context:
- the compound promotes the reaction [VEGFA protein results in increased phosphorylation of AKT1 protein] (PMID 16611395)

Effects on cell and tissue processes:
- 1H-(1,2,4)oxadiazolo(4,3-a)quinoxalin-1-one inhibits the reaction [the compound results in increased cell population proliferation], in Endothelial Cells (PMID 16611395)
- 2-(4-morpholinyl)-8-phenyl-4H-1-benzopyran-4-one inhibits the reaction [the compound results in increased cell population proliferation], in Endothelial Cells (PMID 16611395)
- the compound results in increased cell population proliferation, in Endothelial Cells (PMID 16611395)
- U 0126 inhibits the reaction [the compound results in increased cell population proliferation], in Endothelial Cells (PMID 16611395)
- the compound results in increased cGMP biosynthetic process, in Endothelial Cells (PMID 16611395)

Compound: quercetin 3'-sulfate (MeSH C531389)
